Organism: Cronobacter sakazakii (strain ATCC BAA-894) (Enterobacter sakazakii)

Member: tRNA-cytidine(32) 2-sulfurtransferase, gene ttcA (ESA_01675), UniProt A7MLI7, EC 2.8.1.-
  cytidine(32) in tRNA + S-sulfanyl-L-cysteinyl-[cysteine desulfurase] + AH2 + ATP => 2-thiocytidine(32) in tRNA + L-cysteinyl-[cysteine desulfurase] + A + AMP + diphosphate + H(+) [RHEA:57048]
  Cofactors: Mg(2+), [4Fe-4S] cluster
  Location: Cytoplasm
  Evidence for the pathway: by sequence model
Member: Sulfur carrier protein TusA, gene tusA (ESA_04263), UniProt A7MHB0
  Location: Cytoplasm
  Function: Sulfur carrier protein involved in sulfur trafficking in the cell. Part of a sulfur-relay system required for 2-thiolation during synthesis of 2-thiouridine of the modified wobble base 5-methylaminomethyl-2-thiouridine (mnm(5)s(2)U) in tRNA. Interacts with IscS and stimulates its cysteine desulfurase activity. Accepts an activated sulfur from IscS, which is then transferred to TusD, and thus determines the direction of sulfur flow from IscS to 2-thiouridine formation. Also appears to be involved in sulfur transfer for the biosynthesis of molybdopterin.
  Evidence for the pathway: by sequence model

Pathway: tRNA modification in Cronobacter sakazakii (strain ATCC BAA-894) (Enterobacter sakazakii).
